two disacharide linked murein units, tripeptide crosslinked tripeptide (A2pm->A2pm) (middle of chain) (cpd15502) in ModelSEED biochemistry

formula C68H102N12O37, charge -4, mass 1678.0; SMILES CC(=O)NC1=COC(CO)C2OC3OC(CO)C(OC4OC(CO)C(OC5OC(CO)C(O)C(O)C5NC(C)=O)C(OC(C)C(=O)NC(C)C(=O)NC(CCC(=O)[O-])C(=O)NC(CCCC([NH3+])C(=O)[O-])C(=O)NC(C(=O)[O-])CCCC(C(=O)[O-])NC(=O)C(CCC(=O)[O-])NC(=O)C(C)NC(=O)C(C)OC12)C4NC(C)=O)C(O)C3NC(C)=O; InChIKey IYFHCENFVZTZLO-UHFFFAOYSA-J

MetaCyc CPD0-2277; BiGG murein3px3p

Formed in:
- H2O + two disacharide linked murein units, pentapeptide corsslinked tripeptide (A2pm->A2pm) (middle of chain) <=> Ala-Ala + two disacharide linked murein units, tripeptide crosslinked tripeptide (A2pm->A2pm) (middle of chain) (rxn08930, EC 3.4.17.13)
- two linked disacharide tripeptide murein units (uncrosslinked, middle of chain) => 2 H2O + two disacharide linked murein units, tripeptide crosslinked tripeptide (A2pm->A2pm) (middle of chain) (rxn08931)